MIR661 (microRNA 661)
Signalling relations curated in SPIKE. Organism: Homo sapiens.

- Downstream: MIR661 inhibits (-) MTA1. Luciferase activity assay [Reddy 2009, PMID 19584269]